Preb (MGI:MGI:1355326)
GO-CAM causal activity model. Organism: Mus musculus.

Annotated activities:
- Preb has DNA-binding transcription factor activity [sequence similarity: PMID 10704286]